CDX1 (Homo sapiens): relations recorded in Comparative Toxicogenomics Database
This database curates links between chemicals and genes. Its gene-to-gene pairs are inferred by rule, often only because both genes are linked to the same chemical, so the cited papers may not show a direct effect.

CDX1 has its expression controlled by PPARA [PMID 19710929].
CDX1 is affected by 5-aza-2'-deoxycytidine [PMID 18845559]; 8-Br-cAMP [PMID 22079614]; Aflatoxin B2 alpha [PMID 30157460]; Arsenic Trioxide [PMID 30748021]; CHIR 99021 [PMID 31711903]; Delta(9)-tetrahydrocannabinol [PMID 29691375]; Resveratrol [PMID 20878097]; all-trans-retinoic acid [PMID 31711903]; benzo[a]pyrene [PMID 27901495]; bisphenol A [PMID 31601247]; folic acid [PMID 34742744]; pirinixic acid [PMID 19710929]; triclosan [PMID 30510588]; valproic acid [PMID 25979313, 29154799].